Organism: Pseudomonas putida (strain ATCC 47054 / DSM 6125 / CFBP 8728 / NCIMB 11950 / KT2440)

Member: GTP 3',8-cyclase, gene moaA (PP_4597), UniProt Q88E69, EC 4.1.99.22
  GTP + AH2 + S-adenosyl-L-methionine = (8S)-3',8-cyclo-7,8-dihydroguanosine 5'-triphosphate + 5'-deoxyadenosine + L-methionine + A + H(+) [RHEA:49576]
  Cofactors: [4Fe-4S] cluster
  Evidence for the pathway: by sequence model
Member: Cyclic pyranopterin monophosphate synthase, gene moaC (PP_1292), UniProt Q88NC0, EC 4.6.1.17
  (8S)-3',8-cyclo-7,8-dihydroguanosine 5'-triphosphate = cyclic pyranopterin phosphate + diphosphate [RHEA:49580]
  Evidence for the pathway: by sequence model

Pathway: molybdopterin biosynthesis (cofactor biosynthesis) in Pseudomonas putida (strain ATCC 47054 / DSM 6125 / CFBP 8728 / NCIMB 11950 / KT2440).
